PCCA (Homo sapiens): relations recorded in PathBank
These relations were computed from reaction records, so a cited paper may support only one of the underlying steps.

PCCA catalyses a step that follows the step catalysed by CA1; CRAT [PMID 3460076, 3759988, 8188292, 11257506]; HADHA; HADHB [PMID 3460076, 7639525, 8188292, 8434582, 9469587, 9819701 and 1 more].
PCCA catalyses a step that precedes the step catalysed by AK3; CPOX; ITPK1; MDH1; NME6; PIK3CA; UQCR11.